A lipid-related gene of Caenorhabditis elegans (LIPID MAPS Proteome Database).

GO function: protein transporter activity (IEA)
GO process: embryo development ending in birth or egg hatching (IMP); intracellular protein transport (IEA); nucleocytoplasmic transport (IEA); reproduction (IMP)
Domains: Armadillo-like helical; Armadillo-type fold; HEAT; Importin-beta_N; KPNB1

This is imb-1, Protein IMB-1 (Caenorhabditis elegans).